Automatic matches of the figure's words to Homo sapiens gene names (unchecked): VIM, EGFR, POLI

Caption: EVs from HDF WT contain cargo that supports cancer-related activities. A, Venn diagram of average biological replicates illustrating differences in protein content between HDF and HDF vim −/− EVs. B–E, functional enrichment analysis of proteins found only in WT EVs, conducted with ShinyGO 0.80. B, KEGG pathway enrichment analysis, showing significantly enriched pathways. C, visual representation of the KEGG pathway “EGFR tyrosine kinase inhibitor resistance” and (D) “PD-L1 expression and PD-1 checkpoint pathway in cancer,” with proteins found in the dataset highlighted in red. (E) GO enrichment analysis, representing enriched cellular components. KEGG, Kyoto Encyclopedia of Genes and Genomes; EV, extracellular vesicle; GO, gene ontology; EGFR, epidermal growth factor receptor
Paper: Extracellular Vesicles Bearing Vimentin Drive Epithelial–Mesenchymal Transition. Sepideh Parvanian, et al. Mol Cell Proteomics. 2025 Dec;24(12). PMC12719745, F8
Pathway figure: EVs from HDF WT contain cargo that supports cancer-related activities
